Reaction: a reduced flavin (MNXM728238) + 20-hydroxyecdysone (MNXM733386) + O2 (MNXM735438) = an oxidized flavin (MNXM729100) + 20,26-dihydroxyecdysone (MNXM741792) + H2O (WATER)
Not balanced or not checked.

The same reaction in each source database:
- MetaCyc: 20-hydroxyecdysone + a reduced [NADPH-hemoprotein reductase] + dioxygen => 20,26-dihydroxyecdysone + an oxidized [NADPH-hemoprotein reductase] + H2O

Names: 20-hydroxyecdysone-26-hydroxylase

Source identifiers: MetaCyc RXN-14737
MetaNetX MNXR118884
